The ethylene signaling pathway
Ethylene receptors in plants - why so much complexity?. Daniel R. Gallie. F1000Prime Rep. 2015;7:39. PMC4479046, F1

An N-terminal transmembrane domain of ethylene receptors targets the receptors to the endoplasmic reticulum (ER) membrane, where they form homodimers. CTR1 associates with the His kinase and receiver domains of a receptor, and, in the absence of the hormone, ethylene receptors maintain CTR1 in an active state to phosphorylate EIN2, which inhibits the ability of the latter to induce ethylene responses. EIN2 also interacts directly with ethylene receptors. When present, ethylene binds to the copper bound in the N-terminal transmembrane domain, resulting in the inactivation of the ethylene receptor-CTR complex, perhaps through conformational changes. Loss of EIN2 phosphorylation results in the proteolytic release of its C-terminal domain, which is targeted to the nucleus. The presence of the EIN2 C-terminal domain in the nucleus prevents further degradation of the ethylene response transcription factors EIN3/EIL1 by two F-box proteins (EBF1/2) and induces EBF1/2 degradation. Dimerization of EIN3/EIL1 and their binding to the promoter region of ethylene response factor (ERF) transcription factor genes activate the gene expression of the latter, resulting in the activation of downstream ethylene response genes. CTR, constitutive triple response; EIL, ethylene insensitive 3-like; EIN, ethylene insensitive.

Text mining of the figure suggests these Homo sapiens genes: EBF2, ETF1, CALCR, EBF1, MECR
